Current model for the role of the Pta-Ack pathway in S
Genetics and Physiology of Acetate Metabolism by the Pta-Ack Pathway of Streptococcus mutans. Jeong Nam Kim, et al. Appl Environ Microbiol. 2015 Aug;81(15):5015-5025. PMC4495203, FIG 7

Current model for the role of the Pta-Ack pathway in S. mutans. The activities of products encoded by the ackA or pta genes are primarily responsible for the generation of AcP, the levels of which strongly influence physiology and gene expression in S. mutans. In particular, the role of the Pta-Ack pathway in modulating the expression of genes involved in carbohydrate flux at the pyruvate node, as well as those contributing to biofilm formation and stress tolerance, is significant. Moreover, a metabolic linkage between acetate metabolism and (p)ppGpp production in response to oxidative stress is established and is probably mediated by the small (p)ppGpp synthase RelP and the two-component signal transduction system RelRS. Red arrow, high level of accumulation of AcP; dashed arrows, the observations and models.
